Pathway figure: Melanocortin 1 Receptor (MC1R): Pharmacological and Therapeutic Aspects
Paper: Melanocortin 1 Receptor (MC1R): Pharmacological and Therapeutic Aspects. Yoonwoo Mun, et al. Int J Mol Sci. 2023 Aug;24(15). PMC10418475, F1
Candidate Homo sapiens genes, from OCR of the figure and alias matching: MC1R, DCT, MITF

Caption: Signaling pathway of MC1R in melanocytes
